Automatic matches of the figure's words to Homo sapiens gene names (unchecked): NLRP3, TRAF3, ATF2
Automatic matches of the figure's words to Mus musculus gene names (unchecked): Nlrp3, Traf3, Atf2

Caption: Modulation of an innate immune proinflammation response by coronavirus accessory proteins. Schematic diagram showing the activation and modulation of NLRP3 inflammasome and the MAPK signaling pathway by accessory proteins. Accessory proteins modulating the pathway are shown in red. Abbreviations: NLRP3, NLR family pyrin domain containing 3; TRAF3, TNF receptor-associated factor 3; ASC, apoptosis-associated speck-like protein containing a caspase recruitment domain; NEMO, NF-κB essential modulator; IKKα, inhibitor of κB kinase α; IKKβ, inhibitor of κB kinase β; KAPN-α4, karyopherin-α4; MAPK, mitogen activated protein kinases; MKK, MAP kinase kinases; ERK1/2, extracellular signal-regulated kinase 1/2; JNK, c-Jun N-terminal kinases; c-Fos, cellular FBJ murine osteosarcoma; ATF2, activating transcription factor 2; P, phosphate.
Paper: Functions of Coronavirus Accessory Proteins: Overview of the State of the Art. Puxian Fang, et al. Viruses. 2021 Jun;13(6):1139. PMC8231932, F3
Pathway figure: Functions of Coronavirus Accessory Proteins: Overview of the State of the Art
